Caption: The top two scoring gene-networks (A and C) of dysregulated miRNAs and mRNAs, and associated biological functions (B and D) in response to 4 days administration of MMPi as determined by Ingenuity Pathway Analysis.A and C - Data are mean fold change represented graphically - green colouration denotes significant down-regulation whilst red colouration denotes significant up regulation (P < 0.05). Arrows between molecules denote a stimulatory effect and blocked arrows denote a suppressive effect. Note: Transcription factors Sp1, RelA, and STAT1 are included due to their association with gene changes involved in the development of MMPi induced fibrodysplasia. Network score = −log (Fishers Exact Test result); Molecule Count refers to the number of molecules included within the network for which expression data is available (miRNA or mRNA). B and D - Data are calculated P values (−Log) determined by the Fishers Exact Test for the most significant biological functions associated with the top two scoring gene networks. Significance was accepted were P < 0.05 (−Log P > 1.301) as shown by the threshold line in orange.
Paper: The role of microRNAs in the pathogenesis of MMPi-induced skin fibrodysplasia. Daniel P Tonge, et al. BMC Genomics. 2013;14:338-338. PMC3668254, F4
Pathway figure: The role of microRNAs in the pathogenesis of MMPi-induced skin fibrodysplasia
